A KEGG ortholog group

## Functional classification
KEGG Orthology (KO) > Not Included in Pathway or Brite > Unclassified: metabolism > Enzymes with EC numbers
Enzymes > 1. Oxidoreductases > 1.17  Acting on CH or CH2 groups > 1.17.9  With a copper protein as acceptor > 1.17.9.2  this ortholog

Name of this ortholog: (+)-pinoresinol hydroxylase
KEGG ortholog K24453
Symbol: pinB
EC: 1.17.9.2

## Cross-references
COG: COG2010

## References
Shettigar M et al. Oxidative Catabolism of (+)-Pinoresinol Is Initiated by an Unusual Flavocytochrome Encoded by Translationally Coupled Genes within a Cluster of (+)-Pinoresinol-Coinduced Genes in Pseudomonas sp. Strain SG-MS2. Appl Environ Microbiol 86:e00375-20 (2020) doi:10.1128/AEM.00375-20
